PRPF38A: innate immunity interactions
Curated in InnateDB. Organism: Homo sapiens.

- Phosphorylation of PRPF38A by SRPK2 (phosphorylation reaction; SRPK2 as enzyme, PRPF38A as enzyme target). protein kinase assay, PMID 23602568
- Phosphorylation of PRPF38A by SRPK1 (phosphorylation reaction; SRPK1 as enzyme, PRPF38A as enzyme target). protein kinase assay, PMID 23602568